pno (ZFIN:ZDB-GENE-070427-4)
GO-CAM causal activity model. Organism: Danio rerio.

Annotated activities:
- ZDB-GENE-070427-4 acts causally upstream of or within semicircular canal morphogenesis [mutant phenotype: PMID 17574823]
- ZDB-GENE-070427-4 acts causally upstream of or within otolith morphogenesis [mutant phenotype: PMID 17574823]
- ZDB-GENE-070427-4 acts causally upstream of or within inner ear morphogenesis [mutant phenotype: PMID 17574823]